norathyriol
Homo sapiens, Comparative Toxicogenomics Database, MeSH C069053

Norathyriol results in increased expression of protein:
- ABCB1 (PMID 20513373)

Norathyriol binds to protein:
- MAPK1 (PMID 22084399)

Interactions in context:
- norathyriol inhibits the reaction [GW 7647 results in increased activity of PPARA protein] (PMID 18393431)
- norathyriol inhibits the reaction [(4-(((2-(3-fluoro-4-(trifluoromethyl)phenyl)-4-methyl-1,3-thiazol-5-yl)methyl)sulfanyl)-2-methylphenoxy)acetic acid results in increased activity of PPARD protein] (PMID 18393431)
- norathyriol inhibits the reaction [ciglitazone results in increased activity of PPARG protein] (PMID 18393431)
